Fatty acid biosynthesis in Rubrobacter xylanophilus (strain DSM 9941 / JCM 11954 / NBRC 16129 / PRD-1)

Class: Lipid metabolism

Member: Acyl carrier protein, gene acpP (Rxyl_1382), UniProt Q1AW83
  Location: Cytoplasm
  Function: Carrier of the growing fatty acid chain in fatty acid biosynthesis.
  Evidence for the pathway: by sequence model
Member: Beta-ketoacyl-[acyl-carrier-protein] synthase III, gene fabH (Rxyl_1378), UniProt Q1AW87, EC 2.3.1.180
  malonyl-[ACP] + acetyl-CoA + H(+) = 3-oxobutanoyl-[ACP] + CO2 + CoA [RHEA:12080]
  Location: Cytoplasm
  Function: Catalyzes the condensation reaction of fatty acid synthesis by the addition to an acyl acceptor of two carbons from malonyl-ACP. Catalyzes the first condensation reaction which initiates fatty acid synthesis and may therefore play a role in governing the total rate of fatty acid production. Possesses both acetoacetyl-ACP synthase and acetyl transacylase activities. Its substrate specificity determines the biosynthesis of branched-chain and/or straight-chain of fatty acids.
  Evidence for the pathway: by sequence model
